FAT1: pathway-derived functional interactions
Reactome functional interaction network. Organism: Homo sapiens.

- FAT1 is acted on by [catalysis, same complex, shared input] CTNNB1.
- FAT1 is functionally linked, without direction, to [same complex, shared input] ACTA1, ACTA2, ACTB, ACTBL2, ACTC1, ACTG1, ACTG2, CTNNA2.
- FAT1 is functionally linked, without direction, to [same complex] CTNNA1, CTNNA3, CTNNAL1.
- FAT1 is functionally linked, without direction, to [shared input] CDH1, CDH10, CDH11, CDH12, CDH13, CDH15, CDH16, CDH17, CDH18, CDH19, CDH20, CDH22, CDH23, CDH24, CDH3, CDH4, CDH5, CDH6, CDH7, CDH8, CDH9, CDHR1, CDHR2, CELSR1, CELSR2, CELSR3, DCHS1, FAT2, PCDH1, PCDH10, PCDH11X, PCDH11Y, PCDH12, PCDH15, PCDH20, PCDH7, PCDH8, PCDH9, PCDHA1, PCDHA10, PCDHA11, PCDHA12, PCDHA13, PCDHA2, PCDHA3, PCDHA4, PCDHA5, PCDHA6, PCDHA7, PCDHA8, PCDHA9, PCDHAC1, PCDHAC2, PCDHB1, PCDHB10, PCDHB11, PCDHB12, PCDHB13, PCDHB14, PCDHB15, PCDHB16, PCDHB2, PCDHB3, PCDHB4, PCDHB5, PCDHB6, PCDHB7, PCDHB8, PCDHGA1, PCDHGA10, PCDHGA11, PCDHGA12, PCDHGA2, PCDHGA3, PCDHGA5, PCDHGA6, PCDHGA7, PCDHGA8, PCDHGB1, PCDHGB2, PCDHGB4, PCDHGB6, PCDHGB7, PCDHGC3, PCDHGC4, PCDHGC5.